Reaction: (S)-3-Hydroxybutanoyl-CoA <-> H2O + Crotonoyl-CoA (SABIO-RK)

Arabidopsis thaliana: enoyl-CoA hydratase (EC 4.2.1.17).
  H2O + Crotonoyl-CoA => (S)-3-Hydroxybutanoyl-CoA; recombinant; concentration(Crotonoyl-CoA) 5e-06 to 0.0002 M, Km(Crotonoyl-CoA) 0.000115 M
  Crotonoyl-CoA + H2O => (S)-3-Hydroxybutanoyl-CoA; recombinant; Km(Crotonoyl-CoA) 0.00024 M, concentration(Crotonoyl-CoA) 5e-06 to 0.0002 M
Bos taurus: enoyl-CoA hydratase (EC 4.2.1.17), ECHS1 (Q58DM8). Source: Enoyl coenzyme A hydratase (crotonase). Catalytic properties of crotonase and its possible regulatory role in fatty acid oxidation (PMID 5057465).
  H2O + Crotonoyl-CoA => (S)-3-Hydroxybutanoyl-CoA; rate law Michaelis-Menten; pH 7.5, 25 °C; Km(Crotonoyl-CoA) 2e-05 M, Vmax 5667 mol s^-1 mol^-1, concentration(unknown compound) 2e-06 to 2e-05 mg/ml, concentration(Crotonoyl-CoA) 0 to 0.0004 M
  H2O + Crotonoyl-CoA => (S)-3-Hydroxybutanoyl-CoA; inhibited by Acetoacetyl-CoA; rate law Competitive inhibition; pH 7.5, 25 °C; concentration(unknown compound) 2e-06 to 2e-05 mg/ml, concentration(Acetoacetyl-CoA) 0 to 0.00036 M, Ki(Acetoacetyl-CoA) 3e-05 M
Homo sapiens: enoyl-CoA hydratase (EC 4.2.1.17), ECHS1 (P30084). Source: Purification and properties of human D-3-hydroxyacyl-CoA dehydratase: medium-chain enoyl-CoA hydratase is D-3-hydroxyacyl-CoA dehydratase (PMID 8902629).
  Crotonoyl-CoA + H2O => (S)-3-Hydroxybutanoyl-CoA; tissue liver; rate law Michaelis-Menten; pH 7.5, 30 °C; Km(Crotonoyl-CoA) 3e-05 M, Vmax 0.03833 mol s^-1 g^-1, concentration(Crotonoyl-CoA) 0 to 0.0001 M
Homo sapiens: enoyl-CoA hydratase (EC 4.2.1.17), EHHADH (Q08426). Source: Purification and properties of human D-3-hydroxyacyl-CoA dehydratase: medium-chain enoyl-CoA hydratase is D-3-hydroxyacyl-CoA dehydratase (PMID 8902629).
  H2O + Crotonoyl-CoA => (S)-3-Hydroxybutanoyl-CoA; tissue liver; rate law Michaelis-Menten; pH 7.5, 30 °C; Vmax 0.002667 mol s^-1 g^-1, Km(Crotonoyl-CoA) 2e-05 M, concentration(Crotonoyl-CoA) 0 to 0.0001 M
Metallosphaera sedula: 3-hydroxypropionyl-CoA dehydratase (EC 4.2.1.116), atpA (A4Y189). Source: 3-hydroxypropionyl-coenzyme A dehydratase and acryloyl-coenzyme A reductase, enzymes of the autotrophic 3-hydroxypropionate/4-hydroxybutyrate cycle in the Sulfolobales (PMID 19429610).
  (S)-3-Hydroxybutanoyl-CoA => Crotonoyl-CoA + H2O; recombinant; pH 7.7, 40 °C; Km((S)-3-Hydroxybutanoyl-CoA) 7.5e-05 M, concentration((S)-3-Hydroxybutanoyl-CoA) 0 to 0.0002 M, Vmax 0.0005667 mol s^-1 g^-1